MNXR149559: (3R)-3-isopropenyl-6-oxoheptanoate:CoA ligase (ADP-forming)

Reaction: (3R)-3-isopropenyl-6-oxoheptanoate (MNXM3124) + ATP (MNXM3) + CoA (MNXM727276) = ADP (MNXM40333) + (3R)-3-isopropenyl-6-oxoheptanoyl-CoA (MNXM728154) + phosphate (MNXM9) + H2O (WATER)
Not balanced or not checked.
Compounds:
- (3R)-3-isopropenyl-6-oxoheptanoate (MNXM3124; chebi:29001), C10H15O3, charge -1, SMILES C=C(C)[C@H](CCC(C)=O)CC(=O)[O-]
- ATP (MNXM3; chebi:30616), C10H12N5O13P3, charge -4, SMILES NC1=NC=NC2=C1N=CN2[C@@H]1O[C@H](COP(=O)([O-])OP(=O)([O-])OP(=O)([O-])[O-])[C@@H](O)[C@H]1O
- CoA (MNXM727276; chebi:57287), C21H32N7O16P3S, charge -4, SMILES CC(C)(COP(=O)([O-])OP(=O)([O-])OC[C@H]1O[C@@H](N2C=NC3=C2N=CN=C3N)[C@H](O)[C@@H]1OP(=O)([O-])[O-])[C@@H](O)C(=O)NCCC(=O)NCCS
- ADP (MNXM40333; chebi:456216), C10H12N5O10P2, charge -3, SMILES NC1=NC=NC2=C1N=CN2[C@@H]1O[C@H](COP(=O)([O-])OP(=O)([O-])[O-])[C@@H](O)[C@H]1O
- (3R)-3-isopropenyl-6-oxoheptanoyl-CoA (MNXM728154; chebi:29004), C31H50N7O18P3S, charge 0, SMILES C=C(C)[C@H](CCC(C)=O)CC(=O)SCCNC(=O)CCNC(=O)[C@H](O)C(C)(C)COP(=O)(O)OP(=O)(O)OC[C@H]1O[C@@H](N2C=NC3=C2N=CN=C3N)[C@H](O)[C@@H]1OP(=O)(O)O
- phosphate (MNXM9; chebi:43474), HO4P, charge -2, SMILES [H]OP(=O)([O-])[O-]
- H2O (WATER; mnx:WATER), H2O, charge 0, SMILES [H]O[H]
EC numbers: 6.2.1.-

The same reaction in each source database:
- KEGG R06396 ((3R)-3-isopropenyl-6-oxoheptanoate:CoA ligase (ADP-forming)): (3R)-3-Isopropenyl-6-oxoheptanoate + CoA + ATP <=> (3R)-3-Isopropenyl-6-oxoheptanoyl-CoA + H2O + ADP + Orthophosphate
